Organism: Pseudomonas syringae pv. syringae (strain B728a)

Member: Bifunctional protein FolD 1, gene folD1 (Psyr_1743), UniProt Q4ZVN1, EC 1.5.1.5, 3.5.4.9
  (6R)-5,10-methylene-5,6,7,8-tetrahydrofolate + NADP(+) = (6R)-5,10-methenyltetrahydrofolate + NADPH [RHEA:22812]
  (6R)-5,10-methenyltetrahydrofolate + H2O = (6R)-10-formyltetrahydrofolate + H(+) [RHEA:23700]
  Function: Catalyzes the oxidation of 5,10-methylenetetrahydrofolate to 5,10-methenyltetrahydrofolate and then the hydrolysis of 5,10-methenyltetrahydrofolate to 10-formyltetrahydrofolate.
  Evidence for the pathway: by sequence model
Member: Bifunctional protein FolD 2, gene folD2 (Psyr_2225), UniProt Q4ZUA4, EC 1.5.1.5, 3.5.4.9
  (6R)-5,10-methylene-5,6,7,8-tetrahydrofolate + NADP(+) = (6R)-5,10-methenyltetrahydrofolate + NADPH [RHEA:22812]
  (6R)-5,10-methenyltetrahydrofolate + H2O = (6R)-10-formyltetrahydrofolate + H(+) [RHEA:23700]
  Function: Catalyzes the oxidation of 5,10-methylenetetrahydrofolate to 5,10-methenyltetrahydrofolate and then the hydrolysis of 5,10-methenyltetrahydrofolate to 10-formyltetrahydrofolate.
  Evidence for the pathway: by sequence model
Member: Serine hydroxymethyltransferase 1, gene glyA1 (Psyr_4270), UniProt Q4ZNH2, EC 2.1.2.1
  (6R)-5,10-methylene-5,6,7,8-tetrahydrofolate + glycine + H2O = (6S)-5,6,7,8-tetrahydrofolate + L-serine [RHEA:15481]
  Cofactors: pyridoxal 5'-phosphate
  Location: Cytoplasm
  Evidence for the pathway: by sequence model
Member: Serine hydroxymethyltransferase 2, gene glyA2 (Psyr_4712), UniProt Q4ZM83, EC 2.1.2.1
  (6R)-5,10-methylene-5,6,7,8-tetrahydrofolate + glycine + H2O = (6S)-5,6,7,8-tetrahydrofolate + L-serine [RHEA:15481]
  Cofactors: pyridoxal 5'-phosphate
  Location: Cytoplasm
  Evidence for the pathway: by sequence model

Pathway: tetrahydrofolate interconversion (one-carbon metabolism) in Pseudomonas syringae pv. syringae (strain B728a).
